Reaction: ATP + 1-Deoxy-1-morpholinofructose <-> ADP + 1-Deoxy-1-morpholinofructose 6-phosphate (SABIO-RK)

Bacillus subtilis: Phosphotransferases with an alcohol group as acceptor (EC 2.7.1).
  ATP + 1-Deoxy-1-morpholinofructose => 1-Deoxy-1-morpholinofructose 6-phosphate + ADP; recombinant; pH 7.1, 30 °C; concentration(1-Deoxy-1-morpholinofructose) 0.001 M, concentration(ATP) 0.001 M, Vmax 8.333e-05 mol s^-1 g^-1, concentration(unknown compound) 0.0008 mg/ml, Km(1-Deoxy-1-morpholinofructose) 0.047 M, kcat/Km(1-Deoxy-1-morpholinofructose) 50 M^-1 s^-1
Escherichia coli: Phosphotransferases with an alcohol group as acceptor (EC 2.7.1).
  1-Deoxy-1-morpholinofructose + ATP => 1-Deoxy-1-morpholinofructose 6-phosphate + ADP; recombinant; pH 7.1, 30 °C; Km(1-Deoxy-1-morpholinofructose) 0.024 M, kcat/Km(1-Deoxy-1-morpholinofructose) 140 M^-1 s^-1, concentration(1-Deoxy-1-morpholinofructose) 0.001 M, Vmax 0.0001083 mol s^-1 g^-1, concentration(ATP) 0.001 M, concentration(unknown compound) 0.0008 mg/ml